BioModels MODEL2003200003: Shin2019- Regulation of nuclear factor of activated T-cells (NFAT)

Organism: Homo sapiens
Publication: PMID 31337782
Annotated as: NCIT:C12735

A properly functioning immune system is vital for an organism's wellbeing. Immune tolerance is a critical feature of the immune system that allows immune cells to mount effective responses against exogenous pathogens such as viruses and bacteria, while preventing attack to self-tissues. Activation-induced cell death (AICD) in T lymphocytes, in which repeated stimulations of the T-cell receptor (TCR) lead to activation and then apoptosis of T cells, is a major mechanism for T cell homeostasis and helps maintain peripheral immune tolerance. Defects in AICD can lead to development of autoimmune diseases. Despite its importance, the regulatory mechanisms that underlie AICD remain poorly understood, particularly at an integrative network level. Here, we develop a dynamic multi-pathway model of the integrated TCR signalling network and perform model-based analysis to characterize the network-level properties of AICD. Model simulation and analysis show that amplified activation of the transcriptional factor NFAT in response to repeated TCR stimulations, a phenomenon central to AICD, is tightly modulated by a coupled positive-negative feedback mechanism. NFAT amplification is predominantly enabled by a positive feedback self-regulated by NFAT, while opposed by a NFAT-induced negative feedback via Carabin. Furthermore, model analysis predicts an optimal therapeutic window for drugs that help minimize proliferation while maximize AICD of T cells. Overall, our study provides a comprehensive mathematical model of TCR signalling and model-based analysis offers new network-level insights into the regulation of activation-induced cell death in T cells
Model is encoded by Johannes and submitted to BioModels by Ahmad Zyoud.

Compartments: rootCompartment (size 1)

Species
- TCR: initial 10
- pTCR: initial 4.384e-22
- iTCR: initial 1.937e-23
- CN: initial 10
- aCN: initial 2.262e-18
- aCNRCAN: initial 2.209e-20
- aCNpRCAN: initial 2.416e-19
- aCNCarabin: initial 4.286e-17
- NFAT: initial 0.001283
- pNFAT: initial 9.906
- mNFAT: initial 0.1955
- mRCAN: initial 0.1
- RCAN: initial 0.1
- pRCAN: initial 0.0129
- mCarabin: initial 0.1
- Carabin: initial 0.1
- mTNFa: initial 0.12
- TNFa: initial 0.12
- TAK1: initial 9.239
- pTAK1: initial 0.7611
- mCTLA4: initial 0.1
- CTLA4: initial 0.1
- mIL2: initial 0.1
- IL2: initial 0.1
- mFasL: initial 0.1
- FasL: initial 0.1
- Ras: initial 10
- aRas: initial 8.375e-25
- aRasCarabin: initial 8.472e-31
- MEK: initial 9.999
- pMEK: initial 0.0009077
- ERK: initial 10
- pERK: initial 0.0004769
- PI3K: initial 10
- aPI3K: initial 5.945e-05
- PP2A: initial 9.996
- aPP2A: initial 0.003959
- Akt: initial 8.853
- pAkt: initial 1.147
- GSK3: initial 4.507
- pGSK3: initial 5.493
- Rac1GDP: initial 9.892
- Rac1GTP: initial 0.1078
- aCNCnI: initial 0
- IL2R: initial 0.5258
- pIL2R: initial 9.442
- iIL2R: initial 0.03187

Reactions
1. reaction_1: TCR => pTCR
   rate = rootCompartment * Function_for_reaction_1(E1, TCR, kc1, km1, rootCompartment)
2. reaction_2: pTCR => TCR
   modifier: CTLA4 (raises the rate)
   rate = rootCompartment * Function_for_reaction_2(CTLA4, kc2, km2, pTCR, rootCompartment)
3. reaction_3: pTCR => iTCR
   rate = rootCompartment * Function_for_reaction_3(km3, pTCR, rootCompartment, v3)
4. reaction_4: iTCR => TCR
   rate = rootCompartment * Function_for_reaction_4(iTCR, km4, rootCompartment, v4)
5. reaction_5: CN => aCN
   modifier: pTCR (raises the rate)
   rate = rootCompartment * Function_for_reaction_5(CN, kc5, km5, pTCR, rootCompartment)
6. reaction_6: aCN => CN
   rate = rootCompartment * Function_for_reaction_6(aCN, km6, rootCompartment, v6)
7. reaction_7: aCN + RCAN => aCNRCAN
   rate = rootCompartment * Function_for_reaction_7(RCAN, aCN, aCNRCAN, ka7, kd7, rootCompartment)
8. reaction_8: aCN + pRCAN => aCNpRCAN
   rate = rootCompartment * Function_for_reaction_8(aCN, aCNpRCAN, ka8, kd8, pRCAN, rootCompartment)
9. reaction_9: aCN + Carabin => aCNCarabin
   rate = rootCompartment * Function_for_reaction_9(Carabin, aCN, aCNCarabin, ka9, kd9, rootCompartment)
10. reaction_10: pNFAT => NFAT
   modifiers: aCN (raises the rate), aCNpRCAN (raises the rate)
   rate = rootCompartment * Function_for_reaction_10(aCN, aCNpRCAN, kc10, km10, pNFAT, rootCompartment)
11. reaction_11: NFAT => pNFAT
   modifier: GSK3 (raises the rate)
   rate = rootCompartment * Function_for_reaction_11(GSK3, NFAT, kc11, km11, rootCompartment, v11)
12. reaction_12: (nothing) => mNFAT
   rate = rootCompartment * Function_for_reaction_12(rootCompartment, vs12)
13. reaction_13: (nothing) => mNFAT
   modifier: NFAT (raises the rate)
   rate = rootCompartment * Function_for_reaction_13(NFAT, km12, rootCompartment, v12)
14. reaction_14: mNFAT => (nothing)
   rate = rootCompartment * Function_for_reaction_14(kdeg12, mNFAT, rootCompartment)
15. reaction_15: (nothing) => NFAT
   modifier: mNFAT (raises the rate)
   rate = rootCompartment * Function_for_reaction_15(km13, mNFAT, rootCompartment, v13)
16. reaction_16: NFAT => (nothing)
   rate = rootCompartment * Function_for_reaction_16(NFAT, kdeg13, rootCompartment)
17. reaction_17: pNFAT => (nothing)
   rate = rootCompartment * Function_for_reaction_17(kdeg13, pNFAT, rootCompartment)
18. reaction_18: (nothing) => mRCAN
   rate = rootCompartment * Function_for_reaction_18(rootCompartment, vs14)
19. reaction_19: (nothing) => mRCAN
   modifier: NFAT (raises the rate)
   rate = rootCompartment * Function_for_reaction_19(NFAT, km14, rootCompartment, v14)
20. reaction_20: mRCAN => (nothing)
   rate = rootCompartment * Function_for_reaction_20(kdeg14, mRCAN, rootCompartment)
21. reaction_21: (nothing) => RCAN
   modifier: mRCAN (raises the rate)
   rate = rootCompartment * Function_for_reaction_21(km15, mRCAN, rootCompartment, v15)
22. reaction_22: RCAN => (nothing)
   rate = rootCompartment * Function_for_reaction_22(RCAN, kdeg15, rootCompartment)
23. reaction_23: RCAN => pRCAN
   modifier: pTAK1 (raises the rate)
   rate = rootCompartment * Function_for_reaction_23(RCAN, kc16, km16, pTAK1, rootCompartment)
24. reaction_24: pRCAN => RCAN
   rate = rootCompartment * Function_for_reaction_24(km17, pRCAN, rootCompartment, v17)
25. reaction_25: (nothing) => mCarabin
   rate = rootCompartment * Function_for_reaction_25(rootCompartment, vs18)
26. reaction_26: (nothing) => mCarabin
   modifier: NFAT (raises the rate)
   rate = rootCompartment * Function_for_reaction_26(NFAT, km18, rootCompartment, v18)
27. reaction_27: mCarabin => (nothing)
   rate = rootCompartment * Function_for_reaction_27(kdeg18, mCarabin, rootCompartment)
28. reaction_28: (nothing) => Carabin
   modifier: mCarabin (raises the rate)
   rate = rootCompartment * Function_for_reaction_28(km19, mCarabin, rootCompartment, v19)
29. reaction_29: Carabin => (nothing)
   rate = rootCompartment * Function_for_reaction_29(Carabin, kdeg19, rootCompartment)
30. reaction_30: (nothing) => mTNFa
   rate = rootCompartment * Function_for_reaction_30(rootCompartment, vs20)
31. reaction_31: (nothing) => mTNFa
   modifier: NFAT (raises the rate)
   rate = rootCompartment * Function_for_reaction_31(NFAT, km20, rootCompartment, v20)
32. reaction_32: mTNFa => (nothing)
   rate = rootCompartment * Function_for_reaction_32(kdeg20, mTNFa, rootCompartment)
33. reaction_33: (nothing) => TNFa
   modifier: mTNFa (raises the rate)
   rate = rootCompartment * Function_for_reaction_33(km21, mTNFa, rootCompartment, v21)
34. reaction_34: TNFa => (nothing)
   rate = rootCompartment * Function_for_reaction_34(TNFa, kdeg21, rootCompartment)
35. reaction_35: TAK1 => pTAK1
   modifier: TNFa (raises the rate)
   rate = rootCompartment * Function_for_reaction_35(TAK1, TNFa, kc22, km22, rootCompartment)
36. reaction_36: pTAK1 => TAK1
   rate = rootCompartment * Function_for_reaction_36(kc23, km23, pTAK1, rootCompartment)
37. reaction_37: (nothing) => mCTLA4
   rate = rootCompartment * Function_for_reaction_37(rootCompartment, vs24)
38. reaction_38: (nothing) => mCTLA4
   modifier: NFAT (raises the rate)
   rate = rootCompartment * Function_for_reaction_38(NFAT, km24, rootCompartment, v24)
39. reaction_39: mCTLA4 => (nothing)
   rate = rootCompartment * Function_for_reaction_39(kdeg24, mCTLA4, rootCompartment)
40. reaction_40: (nothing) => CTLA4
   modifier: mCTLA4 (raises the rate)
   rate = rootCompartment * Function_for_reaction_40(km25, mCTLA4, rootCompartment, v25)
41. reaction_41: CTLA4 => (nothing)
   rate = rootCompartment * Function_for_reaction_41(CTLA4, kdeg25, rootCompartment)
42. reaction_42: (nothing) => mIL2
   rate = rootCompartment * Function_for_reaction_42(rootCompartment, vs26)
43. reaction_43: (nothing) => mIL2
   modifiers: NFAT (raises the rate), pERK (raises the rate)
   rate = rootCompartment * Function_for_reaction_43(NFAT, km26, km26b, pERK, rootCompartment, v26a, v26b)
44. reaction_44: mIL2 => (nothing)
   rate = rootCompartment * Function_for_reaction_44(kdeg26, mIL2, rootCompartment)
45. reaction_45: (nothing) => IL2
   modifier: mIL2 (raises the rate)
   rate = rootCompartment * Function_for_reaction_45(km27, mIL2, rootCompartment, v27)
46. reaction_46: IL2 => (nothing)
   rate = rootCompartment * Function_for_reaction_46(IL2, kdeg27, rootCompartment)
47. reaction_47: (nothing) => mFasL
   rate = rootCompartment * Function_for_reaction_47(rootCompartment, vs28)
48. reaction_48: (nothing) => mFasL
   modifiers: NFAT (raises the rate), pERK (raises the rate)
   rate = rootCompartment * Function_for_reaction_48(NFAT, km28, km28b, pERK, rootCompartment, v28a, v28b)
49. reaction_49: mFasL => (nothing)
   rate = rootCompartment * Function_for_reaction_49(kdeg28, mFasL, rootCompartment)
50. reaction_50: (nothing) => FasL
   modifier: mFasL (raises the rate)
   rate = rootCompartment * Function_for_reaction_50(km29, mFasL, rootCompartment, v29)
51. reaction_51: FasL => (nothing)
   rate = rootCompartment * Function_for_reaction_51(FasL, kdeg29, rootCompartment)
52. reaction_52: Ras => aRas
   modifiers: pERK (lowers the rate), pTCR (raises the rate)
   rate = rootCompartment * Function_for_reaction_52(Ras, kc30, ki30, km30, pERK, pTCR, rootCompartment)
53. reaction_53: aRas => Ras
   rate = rootCompartment * Function_for_reaction_53(aRas, km31, rootCompartment, v31)
54. reaction_54: Carabin + aRas => aRasCarabin
   rate = rootCompartment * Function_for_reaction_54(Carabin, aRas, aRasCarabin, ka32, kd32, rootCompartment)
55. reaction_55: MEK => pMEK
   modifiers: Rac1GTP (raises the rate), aRas
   rate = rootCompartment * Function_for_reaction_55(MEK, Rac1GTP, aRas, kc33a, kc33b, km33, rootCompartment)
56. reaction_56: pMEK => MEK
   rate = rootCompartment * Function_for_reaction_56(km34, pMEK, rootCompartment, v34)
57. reaction_57: ERK => pERK
   modifier: pMEK (raises the rate)
   rate = rootCompartment * Function_for_reaction_57(ERK, kc35, km35, pMEK, rootCompartment)
58. reaction_58: pERK => ERK
   rate = rootCompartment * Function_for_reaction_58(km36, pERK, rootCompartment, v36)
59. reaction_59: PI3K => aPI3K
   modifiers: pIL2R (raises the rate), pTCR
   rate = rootCompartment * Function_for_reaction_59(PI3K, kc37a, kc37b, km37, pIL2R, pTCR, rootCompartment)
60. reaction_60: aPI3K => PI3K
   rate = rootCompartment * Function_for_reaction_60(aPI3K, km38, rootCompartment, v38)
61. reaction_61: PP2A => aPP2A
   modifier: CTLA4 (raises the rate)
   rate = rootCompartment * Function_for_reaction_61(CTLA4, PP2A, kc39, km39, rootCompartment)
62. reaction_62: aPP2A => PP2A
   rate = rootCompartment * Function_for_reaction_62(aPP2A, km40, rootCompartment, v40)
63. reaction_63: Akt => pAkt
   modifier: aPI3K (raises the rate)
   rate = rootCompartment * Function_for_reaction_63(Akt, aPI3K, kc41, km41, rootCompartment)
64. reaction_64: pAkt => Akt
   modifier: aPP2A (raises the rate)
   rate = rootCompartment * Function_for_reaction_64(aPP2A, kc42, km42, pAkt, rootCompartment)
65. reaction_65: GSK3 => pGSK3
   modifier: pAkt (raises the rate)
   rate = rootCompartment * Function_for_reaction_65(GSK3, kc43, km43, pAkt, rootCompartment)
66. reaction_66: pGSK3 => GSK3
   rate = rootCompartment * Function_for_reaction_66(km44, pGSK3, rootCompartment, vs44)
67. reaction_67: Rac1GDP => Rac1GTP
   modifier: aPI3K (raises the rate)
   rate = rootCompartment * Function_for_reaction_67(Rac1GDP, aPI3K, kc45, km45, rootCompartment)
68. reaction_68: Rac1GTP => Rac1GDP
   rate = rootCompartment * Function_for_reaction_68(Rac1GTP, km46, rootCompartment, v46)
69. reaction_69: aCN => aCNCnI
   rate = rootCompartment * Function_for_reaction_69(CnI, aCN, aCNCnI, ka47, kd47, rootCompartment)
70. reaction_70: IL2R => pIL2R
   modifier: IL2 (raises the rate)
   rate = rootCompartment * Function_for_reaction_70(IL2, IL2R, kc48, km48, rootCompartment)
71. reaction_71: pIL2R => IL2R
   rate = rootCompartment * Function_for_reaction_71(kc49, km49, pIL2R, rootCompartment)
72. reaction_72: pIL2R => iIL2R
   rate = rootCompartment * Function_for_reaction_72(km50, pIL2R, rootCompartment, v50)
73. reaction_73: iIL2R => pIL2R
   rate = rootCompartment * Function_for_reaction_73(iIL2R, km51, rootCompartment, v51)

Rules and equations
- E1 = {0 if time <= ton; otherwise {stim if time <= toff; otherwise 0}}

Functions
- Function_for_reaction_1(E1, TCR, kc1, km1, rootCompartment) = kc1 * E1 * TCR * rootCompartment / (km1 + TCR * rootCompartment) / rootCompartment
- Function_for_reaction_2(CTLA4, kc2, km2, pTCR, rootCompartment) = kc2 * CTLA4 * rootCompartment * pTCR * rootCompartment / (km2 + pTCR * rootCompartment) / rootCompartment
- Function_for_reaction_5(CN, kc5, km5, pTCR, rootCompartment) = kc5 * pTCR * rootCompartment * CN * rootCompartment / (km5 + CN * rootCompartment) / rootCompartment
- Function_for_reaction_7(RCAN, aCN, aCNRCAN, ka7, kd7, rootCompartment) = (ka7 * aCN * rootCompartment * RCAN * rootCompartment - kd7 * aCNRCAN * rootCompartment) / rootCompartment
- Function_for_reaction_6(aCN, km6, rootCompartment, v6) = v6 * aCN * rootCompartment / (km6 + aCN * rootCompartment) / rootCompartment
- Function_for_reaction_8(aCN, aCNpRCAN, ka8, kd8, pRCAN, rootCompartment) = (ka8 * aCN * rootCompartment * pRCAN * rootCompartment - kd8 * aCNpRCAN * rootCompartment) / rootCompartment
- Function_for_reaction_3(km3, pTCR, rootCompartment, v3) = v3 * pTCR * rootCompartment / (km3 + pTCR * rootCompartment) / rootCompartment
- Function_for_reaction_9(Carabin, aCN, aCNCarabin, ka9, kd9, rootCompartment) = (ka9 * aCN * rootCompartment * Carabin * rootCompartment - kd9 * aCNCarabin * rootCompartment) / rootCompartment
- Function_for_reaction_11(GSK3, NFAT, kc11, km11, rootCompartment, v11) = (v11 + kc11 * GSK3 * rootCompartment) * NFAT * rootCompartment / (km11 + NFAT * rootCompartment) / rootCompartment
- Function_for_reaction_13(NFAT, km12, rootCompartment, v12) = v12 * NFAT * rootCompartment / (km12 + NFAT * rootCompartment) / rootCompartment
- Function_for_reaction_4(iTCR, km4, rootCompartment, v4) = v4 * iTCR * rootCompartment / (km4 + iTCR * rootCompartment) / rootCompartment
- Function_for_reaction_14(kdeg12, mNFAT, rootCompartment) = kdeg12 * mNFAT * rootCompartment / rootCompartment
- Function_for_reaction_10(aCN, aCNpRCAN, kc10, km10, pNFAT, rootCompartment) = kc10 * (aCN * rootCompartment + aCNpRCAN * rootCompartment) * pNFAT * rootCompartment / (km10 + pNFAT * rootCompartment) / rootCompartment
- Function_for_reaction_15(km13, mNFAT, rootCompartment, v13) = v13 * mNFAT * rootCompartment / (km13 + mNFAT * rootCompartment) / rootCompartment
- Function_for_reaction_16(NFAT, kdeg13, rootCompartment) = kdeg13 * NFAT * rootCompartment / rootCompartment
- Function_for_reaction_17(kdeg13, pNFAT, rootCompartment) = kdeg13 * pNFAT * rootCompartment / rootCompartment
- Function_for_reaction_12(rootCompartment, vs12) = vs12 / rootCompartment
- Function_for_reaction_38(NFAT, km24, rootCompartment, v24) = v24 * (NFAT * rootCompartment)^2 / (km24^2 + (NFAT * rootCompartment)^2) / rootCompartment
- Function_for_reaction_28(km19, mCarabin, rootCompartment, v19) = v19 * mCarabin * rootCompartment / (km19 + mCarabin * rootCompartment) / rootCompartment
- Function_for_reaction_34(TNFa, kdeg21, rootCompartment) = kdeg21 * TNFa * rootCompartment / rootCompartment
- Function_for_reaction_25(rootCompartment, vs18) = vs18 / rootCompartment
- Function_for_reaction_31(NFAT, km20, rootCompartment, v20) = v20 * (NFAT * rootCompartment)^2 / (km20^2 + (NFAT * rootCompartment)^2) / rootCompartment
- Function_for_reaction_37(rootCompartment, vs24) = vs24 / rootCompartment
- Function_for_reaction_43(NFAT, km26, km26b, pERK, rootCompartment, v26a, v26b) = v26a * (1 + v26b * pERK * rootCompartment / (km26b + pERK * rootCompartment)) * (NFAT * rootCompartment)^2 / (km26^2 + (NFAT * rootCompartment)^2) / rootCompartment
- Function_for_reaction_24(km17, pRCAN, rootCompartment, v17) = v17 * pRCAN * rootCompartment / (km17 + pRCAN * rootCompartment) / rootCompartment
- Function_for_reaction_27(kdeg18, mCarabin, rootCompartment) = kdeg18 * mCarabin * rootCompartment / rootCompartment
- Function_for_reaction_32(kdeg20, mTNFa, rootCompartment) = kdeg20 * mTNFa * rootCompartment / rootCompartment
- Function_for_reaction_19(NFAT, km14, rootCompartment, v14) = v14 * (NFAT * rootCompartment)^2 / (km14^2 + (NFAT * rootCompartment)^2) / rootCompartment
- Function_for_reaction_33(km21, mTNFa, rootCompartment, v21) = v21 * mTNFa * rootCompartment / (km21 + mTNFa * rootCompartment) / rootCompartment
- Function_for_reaction_36(kc23, km23, pTAK1, rootCompartment) = kc23 * pTAK1 * rootCompartment / (km23 + pTAK1 * rootCompartment) / rootCompartment
- Function_for_reaction_56(km34, pMEK, rootCompartment, v34) = v34 * pMEK * rootCompartment / (km34 + pMEK * rootCompartment) / rootCompartment
- Function_for_reaction_45(km27, mIL2, rootCompartment, v27) = v27 * mIL2 * rootCompartment / (km27 + mIL2 * rootCompartment) / rootCompartment
- Function_for_reaction_22(RCAN, kdeg15, rootCompartment) = kdeg15 * RCAN * rootCompartment / rootCompartment
- Function_for_reaction_30(rootCompartment, vs20) = vs20 / rootCompartment
- Function_for_reaction_41(CTLA4, kdeg25, rootCompartment) = kdeg25 * CTLA4 * rootCompartment / rootCompartment
- Function_for_reaction_29(Carabin, kdeg19, rootCompartment) = kdeg19 * Carabin * rootCompartment / rootCompartment
- Function_for_reaction_51(FasL, kdeg29, rootCompartment) = kdeg29 * FasL * rootCompartment / rootCompartment
- Function_for_reaction_21(km15, mRCAN, rootCompartment, v15) = v15 * mRCAN * rootCompartment / (km15 + mRCAN * rootCompartment) / rootCompartment
- Function_for_reaction_18(rootCompartment, vs14) = vs14 / rootCompartment
- Function_for_reaction_20(kdeg14, mRCAN, rootCompartment) = kdeg14 * mRCAN * rootCompartment / rootCompartment
- Function_for_reaction_26(NFAT, km18, rootCompartment, v18) = v18 * (NFAT * rootCompartment)^2 / (km18^2 + (NFAT * rootCompartment)^2) / rootCompartment
- Function_for_reaction_35(TAK1, TNFa, kc22, km22, rootCompartment) = kc22 * TNFa * rootCompartment * TAK1 * rootCompartment / (km22 + TAK1 * rootCompartment) / rootCompartment
- Function_for_reaction_23(RCAN, kc16, km16, pTAK1, rootCompartment) = kc16 * pTAK1 * rootCompartment * RCAN * rootCompartment / (km16 + RCAN * rootCompartment) / rootCompartment
- Function_for_reaction_39(kdeg24, mCTLA4, rootCompartment) = kdeg24 * mCTLA4 * rootCompartment / rootCompartment
- Function_for_reaction_48(NFAT, km28, km28b, pERK, rootCompartment, v28a, v28b) = v28a * (1 + v28b * pERK * rootCompartment / (km28b + pERK * rootCompartment)) * (NFAT * rootCompartment)^5 / (km28^5 + (NFAT * rootCompartment)^5) / rootCompartment
- Function_for_reaction_42(rootCompartment, vs26) = vs26 / rootCompartment
- Function_for_reaction_47(rootCompartment, vs28) = vs28 / rootCompartment
- Function_for_reaction_49(kdeg28, mFasL, rootCompartment) = kdeg28 * mFasL * rootCompartment / rootCompartment
- Function_for_reaction_40(km25, mCTLA4, rootCompartment, v25) = v25 * mCTLA4 * rootCompartment / (km25 + mCTLA4 * rootCompartment) / rootCompartment
- Function_for_reaction_44(kdeg26, mIL2, rootCompartment) = kdeg26 * mIL2 * rootCompartment / rootCompartment
- Function_for_reaction_46(IL2, kdeg27, rootCompartment) = kdeg27 * IL2 * rootCompartment / rootCompartment
- Function_for_reaction_50(km29, mFasL, rootCompartment, v29) = v29 * mFasL * rootCompartment / (km29 + mFasL * rootCompartment) / rootCompartment
- Function_for_reaction_52(Ras, kc30, ki30, km30, pERK, pTCR, rootCompartment) = kc30 * pTCR * rootCompartment * Ras * rootCompartment / (km30 + Ras * rootCompartment) / (1 + pERK * rootCompartment / ki30) / rootCompartment
- Function_for_reaction_53(aRas, km31, rootCompartment, v31) = v31 * aRas * rootCompartment / (km31 + aRas * rootCompartment) / rootCompartment
- Function_for_reaction_54(Carabin, aRas, aRasCarabin, ka32, kd32, rootCompartment) = (ka32 * aRas * rootCompartment * Carabin * rootCompartment - kd32 * aRasCarabin * rootCompartment) / rootCompartment
- Function_for_reaction_55(MEK, Rac1GTP, aRas, kc33a, kc33b, km33, rootCompartment) = (kc33a * aRas * rootCompartment + kc33b * Rac1GTP * rootCompartment) * MEK * rootCompartment / (km33 + MEK * rootCompartment) / rootCompartment
- Function_for_reaction_57(ERK, kc35, km35, pMEK, rootCompartment) = kc35 * pMEK * rootCompartment * ERK * rootCompartment / (km35 + ERK * rootCompartment) / rootCompartment
- Function_for_reaction_65(GSK3, kc43, km43, pAkt, rootCompartment) = kc43 * pAkt * rootCompartment * GSK3 * rootCompartment / (km43 + GSK3 * rootCompartment) / rootCompartment
- Function_for_reaction_59(PI3K, kc37a, kc37b, km37, pIL2R, pTCR, rootCompartment) = (kc37a * pIL2R * rootCompartment + kc37b * pTCR * rootCompartment) * PI3K * rootCompartment / (km37 + PI3K * rootCompartment) / rootCompartment
- Function_for_reaction_63(Akt, aPI3K, kc41, km41, rootCompartment) = kc41 * aPI3K * rootCompartment * Akt * rootCompartment / (km41 + Akt * rootCompartment) / rootCompartment
- Function_for_reaction_64(aPP2A, kc42, km42, pAkt, rootCompartment) = kc42 * aPP2A * rootCompartment * pAkt * rootCompartment / (km42 + pAkt * rootCompartment) / rootCompartment
- Function_for_reaction_66(km44, pGSK3, rootCompartment, vs44) = vs44 * pGSK3 * rootCompartment / (km44 + pGSK3 * rootCompartment) / rootCompartment
- Function_for_reaction_67(Rac1GDP, aPI3K, kc45, km45, rootCompartment) = kc45 * aPI3K * rootCompartment * Rac1GDP * rootCompartment / (km45 + Rac1GDP * rootCompartment) / rootCompartment
- Function_for_reaction_58(km36, pERK, rootCompartment, v36) = v36 * pERK * rootCompartment / (km36 + pERK * rootCompartment) / rootCompartment
- Function_for_reaction_68(Rac1GTP, km46, rootCompartment, v46) = v46 * Rac1GTP * rootCompartment / (km46 + Rac1GTP * rootCompartment) / rootCompartment
- Function_for_reaction_60(aPI3K, km38, rootCompartment, v38) = v38 * aPI3K * rootCompartment / (km38 + aPI3K * rootCompartment) / rootCompartment
- Function_for_reaction_69(CnI, aCN, aCNCnI, ka47, kd47, rootCompartment) = (ka47 * aCN * rootCompartment * CnI - kd47 * aCNCnI * rootCompartment) / rootCompartment
- Function_for_reaction_61(CTLA4, PP2A, kc39, km39, rootCompartment) = kc39 * CTLA4 * rootCompartment * PP2A * rootCompartment / (km39 + PP2A * rootCompartment) / rootCompartment
- Function_for_reaction_62(aPP2A, km40, rootCompartment, v40) = v40 * aPP2A * rootCompartment / (km40 + aPP2A * rootCompartment) / rootCompartment
- Function_for_reaction_70(IL2, IL2R, kc48, km48, rootCompartment) = kc48 * IL2 * rootCompartment * IL2R * rootCompartment / (km48 + IL2R * rootCompartment) / rootCompartment
- Function_for_reaction_71(kc49, km49, pIL2R, rootCompartment) = kc49 * pIL2R * rootCompartment / (km49 + pIL2R * rootCompartment) / rootCompartment
- Function_for_reaction_72(km50, pIL2R, rootCompartment, v50) = v50 * pIL2R * rootCompartment / (km50 + pIL2R * rootCompartment) / rootCompartment
- Function_for_reaction_73(iIL2R, km51, rootCompartment, v51) = v51 * iIL2R * rootCompartment / (km51 + iIL2R * rootCompartment) / rootCompartment

Parameters
kc1 = 32.8852; km1 = 0.148252; kc2 = 11.995; km2 = 11.3763; v3 = 116.145; km3 = 100000; v4 = 0.635331; km4 = 2910.72; kc5 = 60117.4; km5 = 12.8233; v6 = 3.99945; km6 = 90.3649
ka7 = 0.0924698; kd7 = 2.13796; ka8 = 2582.26; kd8 = 315.5; ka9 = 1.45546; kd9 = 0.121899; kc10 = 276.694; km10 = 1870.68; v11 = 49.7737; kc11 = 44.7713; km11 = 23.1739; km46 = 8590.14
v12 = 95.9401; km12 = 0.0494311; kdeg12 = 25.4097; v13 = 1.79061; km13 = 24.9459; kdeg13 = 0.00140281; v46 = 135.207; v14 = 4.81948; km14 = 5.4325; kdeg14 = 1.36144; km45 = 209.894; km15 = 21134.9
kdeg15 = 82.7942; kc16 = 5046.61; km16 = 54450.3; v17 = 52.723; km17 = 96.3829; kc45 = 633.87; v18 = 0.0671429; km18 = 3.65595; kdeg18 = 0.0190546; km44 = 0.609537; km19 = 98.6279; kdeg19 = 217.27
vs44 = 1887.99; v20 = 0.0897429; km20 = 0.0342768; kdeg20 = 0.00628058; km43 = 26.5461; km21 = 59979.1; kdeg21 = 0.0601174; kc22 = 20.1837; km22 = 38.9045; kc23 = 15.4525; km23 = 24.5471; kc43 = 10209.4
v24 = 7.07946; km24 = 30.9742; kdeg24 = 10.2802; km40 = 0.049545; km25 = 586.138; kdeg25 = 30338.9; km42 = 4325.14; v26a = 41591.1; v26b = 0.25; km26 = 304.789; kdeg26 = 0.088308; kc42 = 11194.4
km27 = 37.8443; kdeg27 = 0.00297852; km41 = 232.274; v28a = 302.691; v28b = 0.25; v40 = 5.14044; kdeg28 = 0.00642688; kc41 = 5382.7; km29 = 40550.9; kdeg29 = 1.8578; kc30 = 5.37032; km30 = 112.98
ki30 = 2703.96; v31 = 54.5758; km31 = 0.238781; ka32 = 0.937562; kd32 = 92683; kc33a = 12274.4; kc33b = 25.1768; km33 = 905.733; v34 = 45.3942; km34 = 1.38995; kc35 = 33266; km35 = 32.5837
v36 = 1749.85; km36 = 0.11722; kc37a = 0.00198153; kc37b = 792.501; km37 = 1106.62; v38 = 33.1894; km38 = 11.7761; kc39 = 144.212; km39 = 368.978; ka47 = 204.174; kd47 = 1.48594; kc48 = 1.48594
km48 = 1.48594; kc49 = 9.22571; km49 = 2233.57; v50 = 26.0615; km50 = 8.72971; v51 = 25.8821; km51 = 0.0290402; km26b = 0.00244906; km28b = 701.455; km28 = 105.196; vs12 = 2.54097; vs14 = 0.136144
v15 = 1.74985e+06; vs18 = 0.00190546; v19 = 21450.6; vs20 = 0.000628058; v21 = 3605.79; vs24 = 1.02802; v25 = 1.77858e+07; vs26 = 0.0088308; v27 = 0.113018; vs28 = 0.000642688; v29 = 75335.7; stim = 100
ton = 0; toff = 2; CnI = 0